Curated chemical-gene interactions, Comparative Toxicogenomics Database
Organism: Mus musculus

The compound results in decreased expression of:
- Mir100, Mir122, MIR125B, Mir127, Mir130a, MIR133A, Mir155, Mir15b, Mir17, Mir182, MIR18A, MIR194, Mir195b, Mir1961, MIR199A, Mir206, Mir20a, Mir21a, Mir210, Mir23b, Mir26b, Mir29a, Mir29b-1, Mir34a, Mir3569, MIR460A, Mir490, Mir5104, Mir6357, Mir6769b, Mir6920, Mir7002, Mir883a, Mirlet7g (PMID 36780935)

The compound results in increased expression of:
- Mir1187, Mir127, Mir130a, Mir182, Mir192, MIR199A, Mir200a, Mir21a, Mir3106, Mir34c, Mir6345, Mir6357, Mir6920 (PMID 36780935)

The compound results in increased expression of protein:
- Cyba (PMID 25726414)

The compound affects the expression of:
- Mir206 (PMID 36780935)

Interactions in context:
- CAT protein affects the susceptibility to the compound (PMID 23207165)
- CAT results in decreased susceptibility to the compound (PMID 21295602)
- diphenyleneiodonium inhibits the reaction [the compound results in increased expression of CYBA mRNA] (PMID 25726414)
- diphenyleneiodonium inhibits the reaction [the compound results in increased expression of CYBA protein] (PMID 25726414)
- phenyl-N-tert-butylnitrone inhibits the reaction [the compound results in increased expression of CYBA mRNA] (PMID 25726414)
- the compound promotes the reaction [enterotoxin B, staphylococcal results in increased expression of IFNG protein] (PMID 20616203)
- the compound promotes the reaction [enterotoxin B, staphylococcal results in increased expression of IL2 protein] (PMID 20616203)
- the compound promotes the reaction [enterotoxin B, staphylococcal results in increased expression of TNF protein] (PMID 20616203)
- the compound binds to and results in increased activity of TRPM8 protein (PMID 24133248)

Effects on cell and tissue processes:
- diphenyleneiodonium inhibits the reaction [the compound results in increased protein oxidation], in Embryo, Mammalian (PMID 25726414)
- the compound results in increased protein oxidation, in Embryo, Mammalian (PMID 25726414)
- phenyl-N-tert-butylnitrone inhibits the reaction [the compound results in increased protein oxidation], in Embryo, Mammalian (PMID 25726414)

Compound: Methanol (MeSH D000432)
